UQCC3 (Homo sapiens): relations recorded in Comparative Toxicogenomics Database

UQCC3 is affected by 2-palmitoylglycerol [PMID 37199045]; CH-223191 [PMID 35412187]; benzo[a]pyrene [PMID 35412187]; coumestrol [PMID 19167446]; ethanol [PMID 35412187]; sodium arsenite [PMID 28589171]; sunitinib [PMID 31533062].